(By Figdraw, ID: RASTR41933) Mechanism of fibrosis promotion by malignant tumors: Tumor cells secrete pro-fibrotic factor TGFB and activate CAFs through the TGFB/Smad signaling pathway
Decoding tumor-fibrosis interplay: mechanisms, impact on progression, and innovative therapeutic strategies. Huiguang Chen, et al. Front Pharmacol. 2024;15(NA). PMC11555290, F1

(By Figdraw, ID: RASTR41933) Mechanism of fibrosis promotion by malignant tumors: Tumor cells secrete pro-fibrotic factor TGF-β and activate CAFs through the TGF-β/Smad signaling pathway. Furthermore, tumor cells and CAFs secrete inflammatory factors (such as IL-1 and IL-6), which can further induce the production of additional pro-fibrotic factors, thus further activating CAFs. The activated CAFs promote the synthesis of collagen, fibronectin, and other ECM components, and affect ECM degradation and remodeling by regulating the secretion of MMPs and TIMPs. Additionally, the activation of the TGF-β/Smad signaling pathway is linked to the occurrence of EMT in malignant tumors, and the interaction between EMT and ECM remodeling further accelerates the fibrosis process

Text mining of the figure suggests these Homo sapiens genes: SMAD4, SMAD2, SMAD3
